One subsystem of OptFlux repository model iTO977, a genome-scale metabolic model of Saccharomyces cerevisiae S288C: 3 reactions and 4 genes.

reaction | equation | compartment | EC | gene rule | PMID
Probable hydrolase NIT2 | indole-3-acetonitrile_C10H8N2 => indoleacetate_C10H9NO2 + NH3_H3N | cytoplasm | 3.5.-.- | (NIT1 or NIT2) or NIT3 | -
Urea carboxylase | CO2_CO2 + urea_CH4N2O + ATP_C10H16N5O13P3 <=> phosphate_H3O4P + urea-1-carboxylate_C2H4N2O3 + ADP_C10H15N5O10P2 | cytoplasm | 6.3.4.6 | DUR12 | -
Allophanate hydrolase | urea-1-carboxylate_C2H4N2O3 => 2 CO2_CO2 + 2 NH3_H3N | cytoplasm | 3.5.1.54 | DUR12 | -

Subsystem: Nitrogen metabolism